Arl2bp (MGI:MGI:1349429)
GO-CAM causal activity model. Organism: Mus musculus.

Annotated activities:
- Arl2bp has GTPase regulator activity [sequence orthology: PMID 10488091]
- Arl2bp has not GTPase activator activity [sequence orthology: PMID 10488091]